Regulon: rsrA regulon
Species: Streptomyces coelicolor A3(2)
Database: Abasy Atlas
Regulator gene: SCO5217

Repressed targets (1):
- sigR (SCO5216), RNA polymerase sigma factor RpoE: strong evidence
